Curated chemical-gene interactions, Comparative Toxicogenomics Database
Organism: Macaca fascicularis

Effects on cell and tissue processes:
- the compound results in increased vasodilation, in Uvea, Blood Vessels (PMID 10785618)

Compound: prostaglandin F2 isopropyl ester (MeSH C041158)
